increased, socio-economic burden
Key event 2122, AOP-Wiki

Level of organisation: Population
Upstream events: decreased, Intellectual Quotient
Taxa (evidence): human (high)

Part of:
- Co-activation of IP3R and RyR leads to reduced IQ and increased socio-economic burden through non-cholinergic mechanisms (AOP 490, as adverse outcome)

How it works:
The key event "increased, socio-economic burden" represents a non-traditional Adverse Outcome (AO) that serves a specific purpose: to extend the biological plausibility of an AOP into its broader societal and economic implications. We propose here to label this special AO as a Cost Outcome (CO). The addition of a CO to an AOP leads to the creation of a new framework referred to as a COP (Cost Outcome Pathway). A Cost Outcome does not change the working framework of the AOPs, but adds an extra level of organisation.
Unlike conventional AOs, which typically reflect toxicological or clinical endpoints (e.g., impaired fertility, cancer, mortality), this socio-economic AO captures the downstream impacts of those outcomes on healthcare systems, labor markets, and societal well-being. As such, this event should not be used in isolation, but rather should always follow a conventional AO within the AOP structure. It functions as a terminal extension to highlight how established adverse health effects translate into measurable economic and social consequences, supporting regulatory relevance and policy decision-making.
This socio-economic adverse outcome can be further decomposed into more specific consequences, such as:
- Loss of income or productivity (e.g., due to morbidity or premature death)
- Increased healthcare costs (e.g., hospitalization, long-term treatment)
- Costs of monitoring and risk management (e.g., environmental surveillance, medical screening programs)
- Social costs (e.g., reduced educational attainment, increased social assistance needs)
- Intangible costs (e.g., reduced quality of life, psychological distress)
These component-level outcomes can be used to support a more granular and context-specific assessment of the 'increased, socio-economic burden', depending on the nature of the conventional AO and the regulatory question at hand.
Socio-economic burden refers to the overall impact that a particular issue such as a disease (cancer, obesity), environmental hazard, or social condition (lower IQ) has on both the economic resources and the social well-being of individuals, communities, and societies at large. This burden encompasses direct costs (e.g., medical expenses, infrastructure damage), indirect costs (e.g., productivity loss, reduced educational attainment), and intangible costs (e.g., psychological distress, social exclusion).

How it is measured or detected:
-
Direct Costs: These are measurable expenses directly related to the issue, such as healthcare expenditures, social service costs, compensary education and monitoring.
-
Indirect Costs: These refer to productivity losses due to morbidity, premature mortality, absenteeism or lower IQ. Method such as the human capital approach is commonly used to estimate these costs.
-
Intangible Costs: These include reduced quality of life, psychological distress, and social stigma. Tools such as quality-adjusted life years (QALYs) and disability-adjusted life years (DALYs) are used to assess the burden on individuals' well-being.

References:
- Global status report on noncommunicable diseases, WHO
- Global Burden of Diseases, IHME
- Bellanger, M., Demeneix, B., Grandjean, P., Zoeller, R. T., & Trasande, L. (2015). Neurobehavioral Deficits, Diseases, and Associated Costs of Exposure to Endocrine-Disrupting Chemicals in the European Union. The Journal of Clinical Endocrinology & Metabolism, 100(4), 1256‑1266. https://doi.org/10.1210/jc.2014-4323
- Gould, E. (2009). Childhood Lead Poisoning : Conservative Estimates of the Social and Economic Benefits of Lead Hazard Control. Environmental Health Perspectives, 117(7), 1162‑1167. https://doi.org/10.1289/ehp.0800408
- Grosse, S. D., & Zhou, Y. (2021). Monetary Valuation of Children’s Cognitive Outcomes in Economic Evaluations from a Societal Perspective : A Review. Children, 8(5), 352. https://doi.org/10.3390/children8050352
- Lin, D., Lutter, R., & Ruhm, C. J. (2018). Cognitive performance and labour market outcomes. Labour Economics, 51, 121‑135. https://doi.org/10.1016/j.labeco.2017.12.008
- Luengo-Fernandez, R., Leal, J., Gray, A., & Sullivan, R. (2013). Economic burden of cancer across the European Union : A population-based cost analysis. The Lancet Oncology, 14(12), 1165‑1174. https://doi.org/10.1016/S1470-2045(13)70442-X
- Nevin, R. (2000). How Lead Exposure Relates to Temporal Changes in IQ, Violent Crime, and Unwed Pregnancy. Environmental Research, 83(1), 1‑22. https://doi.org/10.1006/enrs.1999.4045
- Pichery, C., Bellanger, M., Zmirou-Navier, D., Glorennec, P., Hartemann, P., & Grandjean, P. (2011). Childhood lead exposure in France : Benefit estimation and partial cost-benefit analysis of lead hazard control. Environmental Health, 10(1), 44. https://doi.org/10.1186/1476-069X-10-44
- Reyes, J. W. (2007). Environmental Policy as Social Policy? The Impact of Childhood Lead Exposure on Crime. The B.E. Journal of Economic Analysis & Policy, 7(1). https://doi.org/10.2202/1935-1682.1796
- Trasande, L., Zoeller, R. T., Hass, U., Kortenkamp, A., Grandjean, P., Myers, J. P., DiGangi, J., Hunt, P. M., Rudel, R., Sathyanarayana, S., Bellanger, M., Hauser, R., Legler, J., Skakkebaek, N. E., & Heindel, J. J. (2016). Burden of disease and costs of exposure to endocrine disrupting chemicals in the E uropean U nion : An updated analysis. Andrology, 4(4), 565‑572. https://doi.org/10.1111/andr.12178
- Wang, Y. C., McPherson, K., Marsh, T., Gortmaker, S. L., & Brown, M. (2011). Health and economic burden of the projected obesity trends in the USA and the UK. The Lancet, 378(9793), 815‑825. https://doi.org/10.1016/S0140-6736(11)60814-3